Integrins in Gastrointestinal Cancer Metastasis
Roles of Integrins in Gastrointestinal Cancer Metastasis. Sicong Hou, et al. Front Mol Biosci. 2021;8:708779. PMC8634653, F1

Integrins mediated signal transduction pathways in GC. (A) Most integrins initiate FAK-generated signaling, including MAPK/ERK, PI3K/AKT and Wnt/β-catenin pathways to participate in EMT, migration and invasion processes and acquire stemness and anoikis resistance. Besides, the crosstalk between TGF-β and integrin signaling also can activate downstream effectors which cooperatively modulate EMT in a cross-regulation manner in GC. (B) Integrin α6β4 activate the FAK/GSK3β signaling pathway, inducing the expression of transcription factor of SOX2, HIF-1α, Snail and Twist, to promote anoikis resistance and EMT activation. (C) Integrin α2 can stabilize F-actin, promote filopodia formation and lamellipodial protrusion by upregulating RhoA, Rac1, and Cdc42, thus facilitating GC cell migration. (D) Association of integrin αvβ5 and FARP1 can facilitate cell motility by boosting the downstream molecule Cdc42 activity.

Text mining of the figure suggests these Homo sapiens genes: BMI1, HIF1A, GSK3B, SOX2, RHO, RAC1, CDC42
